Drug: Sodium dichloroacetate (USAN)
KEGG drug D05857
Also called: Ceresine (TN)

[Properties]
Formula: C2HCl2O2. Na
Exact mass: 149.9251
Mol weight: 150.92

[Efficacy]
Antineoplastic, Nootropic

[Targets]
PDK

[Classification]
Target-based classification of drugs > Protein kinases > Serine/threonine kinases > Other > PDK

[Comment]
Treatment of neurologic injury (pyruvate dehydrogenase activator)

[Cross-references]
CAS: 2156-56-1
PubChem: 47207518
LigandBox: D05857
J-GLOBAL: J22.495B
